MNXR107991: R03157

Reaction: 3-hydroxypropanoyl-CoA (MNXM1363894) + ADP (MNXM40333) + phosphate (MNXM9) = ATP (MNXM3) + CoA (MNXM727276) + 3-hydroxypropanoate (MNXM872)
Mass and charge balanced.
Compounds:
- 3-hydroxypropanoyl-CoA (MNXM1363894; chebi:58528), C24H36N7O18P3S, charge -4, SMILES CC(C)(COP(=O)([O-])OP(=O)([O-])OC[C@H]1O[C@@H](N2C=NC3=C2N=CN=C3N)[C@H](O)[C@@H]1OP(=O)([O-])[O-])[C@@H](O)C(=O)NCCC(=O)NCCSC(=O)CCO
- ADP (MNXM40333; chebi:456216), C10H12N5O10P2, charge -3, SMILES NC1=NC=NC2=C1N=CN2[C@@H]1O[C@H](COP(=O)([O-])OP(=O)([O-])[O-])[C@@H](O)[C@H]1O
- phosphate (MNXM9; chebi:43474), HO4P, charge -2, SMILES [H]OP(=O)([O-])[O-]
- ATP (MNXM3; chebi:30616), C10H12N5O13P3, charge -4, SMILES NC1=NC=NC2=C1N=CN2[C@@H]1O[C@H](COP(=O)([O-])OP(=O)([O-])OP(=O)([O-])[O-])[C@@H](O)[C@H]1O
- CoA (MNXM727276; chebi:57287), C21H32N7O16P3S, charge -4, SMILES CC(C)(COP(=O)([O-])OP(=O)([O-])OC[C@H]1O[C@@H](N2C=NC3=C2N=CN=C3N)[C@H](O)[C@@H]1OP(=O)([O-])[O-])[C@@H](O)C(=O)NCCC(=O)NCCS
- 3-hydroxypropanoate (MNXM872; chebi:16510), C3H5O3, charge -1, SMILES O=C([O-])CCO
EC numbers: 3.1.2.4 (3-hydroxyisobutyryl-CoA hydrolase); 6.2.1.-

The same reaction in each source database:
- KEGG R03157: 3-Hydroxypropionyl-CoA + Orthophosphate + ADP <=> 3-Hydroxypropanoate + CoA + ATP
- Rhea 67136: 3-hydroxypropanoate + ATP + CoA = 3-hydroxypropanoyl-CoA + ADP + phosphate
- ModelSEED rxn02260 (R03157): ADP + Phosphate + 3-Hydroxypropanoyl-CoA = ATP + CoA + Hydracrylic acid
- VMH 3HPCOAS: ADP + hydrogenphosphate + 3-hydroxypropanoyl-CoA(4-) => ATP + Coenzyme A + 3-hydroxypropionate
